YLR108C (SGD:S000004098)
GO-CAM causal activity model. Organism: Saccharomyces cerevisiae S288C.

Annotated activities:
- YLR108C has no recorded molecular function [GO_REF:0000015]
- YLR108C has no recorded biological process [GO_REF:0000015]
Other statements:
- YLR108C (located in nucleus) [PMID 14562095]